tmem234 (ZFIN:ZDB-GENE-090313-326)
Organism: Danio rerio
Type: Gene Ontology causal activity model

Annotated activities:
- tmem234 acts causally upstream of or within glomerular filtration [PMID 26377798]
- tmem234 acts causally upstream of or within pronephric glomerulus development [PMID 26377798]